MNXR191607: beta-amylase

Reaction: beta-maltose = a linear malto-oligosaccharide + H2O
Not balanced or not checked.
EC numbers: 3.2.1.2 (beta-amylase)

The same reaction in each source database:
- MetaCyc RXN-15909: a linear malto-oligosaccharide + H2O => beta-maltose
